The Salinomycin (Salinomycin) Family (TC 2.B.12)

Transporter Classification Database family. Class 2: Electrochemical Potential-driven Transporters; subclass 2.B: Nonribosomally synthesized porters.

An ionophore antibiotic salinomycin is made by Streptomyces albus via a salinomycin polyketide synthase. It transports Na+ and K+ (K+ > Na+; Li+ and Cs+ are not transported) through phospholipid bilayers (Mitani et al., 1976; Riddell and Tompsett, 1990). The salinomycin-sodium salt in bicelles adopts an open conformation in which the orientation of the E-ring is different from that in crystal and solution structures. Salinomycin is embedded shallowly in bicelles, with both terminals being closer to the water interface and the olefin portion facing the bicelle interior. Weaker complexation with sodium ion and positional preference in the membrane polar region may facilitate the catch-and-release of metal ions at the polar/nonpolar interface of bilayers. A model for salinomycin-assisted transport of metal ions across biological membranes has beenproposed by Matsumori et al. (2007).

The generalized transport reaction catalyzed by Salinomycin is: K+(preferred) or Na+ (out) K+ or Na+ (in)